Candidate Homo sapiens genes, from OCR of the figure and alias matching: NAALADL2, POMZP3, ERAP1, ST8SIA3, CHAC2, FOS, TBCC, RNASE11, APP, SORT1, NENF

Caption: (a) Cumulative probabilities of surgery according to NAALADL2 genotype in patients with intestinal Behçet’s disease (BD). The prognosis of intestinal BD was analyzed using the Kaplan–Meier method with differences determined by the log-rank test. Blue lines show risk alleles. (b,c) Network Diagrams of BD susceptibility genes. (b) Networks of overlap between intestinal BD (purple) and inflammatory bowel disease (IBD, blue). Blue lines show the connection of intestinal BD pathways with those of IBD. (c) Networks of overlap between intestinal BD (purple) and BD without intestinal involvement (red). Pink lines show the connection of BD pathways with those of IBD.
Paper: Identification of genetic susceptibility loci for intestinal Behçet’s disease. Seung Won Kim, et al. Sci Rep. 2017;7:39850. PMC5206652, F1
Pathway figure: Identification of genetic susceptibility loci for intestinal Behçet’s disease
